Subversion of Innate Immunity by Periodontopathic Bacteria via Exploitation of Complement Receptor-3
Subversion of Innate Immunity by Periodontopathic Bacteria via Exploitation of Complement Receptor-3. George Hajishengallis, et al. Adv Exp Med Biol. ;632:203-219. PMC2649712, F1

P. gingivalis exploits its fimbrial-mediated interaction with macrophage TLR2 to activate the high-affinity conformation of CR3. This pathway proceeds through Rac1/PI3K-mediated inside-out signaling and requires CD14 for facilitating the fimbria-TLR2 interaction (; ). TLR2 stimulation by P. gingivalis also induces NF-κB activation and cytokine production (; ). Upon CR3 activation, fimbriated P. gingivalis can readily interact with CR3 leading to outside-in signaling, which via ERK1/2 downregulates IL-12 p35 and p40 and consequently inhibits production of bioactive (p70) IL-12 (). This in turn undermines IL-12-mediated immune clearance, leading to persistence of the pathogen and enhanced virulence in the mouse periodontitis model (). Moreover, CR3 uptake of P. gingivalis promotes its intracellular persistence in macrophages ().
